OR8K5 (olfactory receptor, family 8, subfamily K, member 5)
Signalling relations curated in SPIKE. Organism: Homo sapiens.

Member of: Olfactory receptors-F8 (family)